RPL21P68 (Homo sapiens): relations recorded in Comparative Toxicogenomics Database

RPL21P68 is affected by Arsenic [PMID 32525701]; chloropicrin [PMID 26352163, 28476498]; temozolomide [PMID 31758290].